(S)-reticuline biosynthesis in Coptis japonica (Japanese goldthread)

Class: Alkaloid biosynthesis

Sub-pathway: (S)-reticuline from (S)-norcoclaurine
Step 1 of 4: (RS)-norcoclaurine 6-O-methyltransferase, UniProt Q9LEL6, EC 2.1.1.128
  norcoclaurine + S-adenosyl-L-methionine = coclaurine + S-adenosyl-L-homocysteine + H(+) [RHEA:19941] PMID:7925429
Step 3 of 4: Probable (S)-N-methylcoclaurine 3'-hydroxylase isozyme 2, gene CYP80B2, UniProt Q9FXW4, EC 1.14.14.102
  (S)-N-methylcoclaurine + reduced [NADPH--hemoprotein reductase] + O2 = (S)-3'-hydroxy-N-methylcoclaurine + oxidized [NADPH--hemoprotein reductase] + H2O + H(+) [RHEA:16649]
  Cofactors: heme
  Location: Endoplasmic reticulum membrane; Single-pass membrane protein. Microsome membrane; Single-pass membrane protein
Step 4 of 4: 3'-hydroxy-N-methyl-(S)-coclaurine 4'-O-methyltransferase, UniProt Q9LEL5, EC 2.1.1.116
  (S)-3'-hydroxy-N-methylcoclaurine + S-adenosyl-L-methionine = (S)-reticuline + S-adenosyl-L-homocysteine + H(+) [RHEA:17789]
  Function: Catalyzes the transfer of the methyl group to the 4'-hydroxyl group of 3'-hydroxy-N-methylcoclaurine to form reticuline.
